# MAPK1
Organism: Homo sapiens

Complexes listed under this subunit:
- MAPK1, MKNK1 [PDB; PDB:2y9q]
- MAPK1, STAT3 [PDB; PDB:5ax3]
- MAPK1, MAP2K2 [PDB; PDB:4h3q]
- MAPK1, DHPS x4 [PDB; PDB:8pvu]
- MAPK1, PTPN7 [PDB; PDB:3d44, PDB:3d42]
- MAPK1 x4, PEA15 x4 [PDB; PDB:4iz5, PDB:4iza]
- MAPK1-PTK2-PXN complex: MAPK1, PXN, PTK2 [CORUM; PMID 16849556]
- HDAC4-ERK2 complex: MAPK1, HDAC4 [CORUM, Compleat; PMID 11114188]
- BVR-PKCD-ERK2 complex: MAPK1, BLVRA, PRKCD [CORUM; PMID 22065579]
- MAPK1 x2, RPS6KA1 x2 [PDB; PDB:5v62, PDB:3tei, PDB:4nif, PDB:4h3p]
- CD44-ERK1-ERK2-RHAMM complex: HMMR, CD44, MAPK3, MAPK1 [CORUM; PMID 17392272]
- p14-Mp1-ERK2 complex: MAPK1, LAMTOR3, LAMTOR2 [CORUM, Compleat; PMID 11266467]
- p14-Mp1-Erk1/2 complex: MAPK3, MAPK1, LAMTOR3, LAMTOR2 [Compleat; PMID 11266467]
- ARHGEF2-MAPK1-MAPK3-PXN complex: MAPK3, MAPK1, PXN, ARHGEF2 [CORUM; PMID 24706358]
- VEGFR2-S1PR1-ERK1/2-PKC-alpha complex: PRKCA, S1PR1, MAPK3, MAPK1, KDR [CORUM; PMID 20501673]
- VEGFR2-S1PR2-ERK1/2-PKC-alpha complex: S1PR2, PRKCA, MAPK3, MAPK1, KDR [CORUM; PMID 20501673]
- VEGFR2-S1PR3-ERK1/2-PKC-alpha complex: PRKCA, MAPK3, MAPK1, KDR, S1PR3 [CORUM; PMID 20501673]
- VEGFR2-S1PR5-ERK1/2-PKC-alpha complex: PRKCA, MAPK3, MAPK1, KDR, S1PR5 [CORUM; PMID 20501673]
- Bash-Bnas2/Cmtm3-Btk-Erk2 complex: MAPK1, TEC, TXK, BTK, BLNK, CMTM3 [Compleat; PMID 15087455]
- MAPK1 x2 [PDB; PDB:4qp8, PDB:7w5o, PDB:4qp3, PDB:4qp1, PDB:4qp7, PDB:4qpa, PDB:4qp6, PDB:7xc1]
- Ksr1-Mek-Braf-Erk complex, EGF induced: RAF1, ARAF, BRAF, MAPK3, MAPK1, MAP2K2, MAP2K1, KSR2, KSR1 [Compleat; PMID 19541618]
- STE5-MAPK complex: MAPK3, MAPK1, MAPK4, MAP2K2, MAP2K1, MAPK7, MAPK6, MAP3K19, MAP3K15, MAP3K5, MAP3K3, NLK [Compleat; PMID 8062390]